Ankrah2021 - Genome scale metabolic model of Drosophila gut microbe Acetobacter tropicalis (BioModels MODEL2002040004): Peptidoglycan Maturation
Organism: Acetobacter tropicalis
10 reactions and 8 genes.

- 2 Undecaprenyl-diphospho-N-acetylmuramoyl-(N-acetylglucosamine)-L-ala-D-glu-meso-2,6-diaminopimeloyl-D-ala-D-ala [cytoplasm] -> 2 H+ [cytoplasm] + two linked disacharide pentapeptide murein units (uncrosslinked, middle of chain) [periplasm] + 2 Undecaprenyl diphosphate [cytoplasm]. Murein polymerizing transglycosylase (EC 2.4.1.129), encoded by AtDm6_2245 and AtDm6_2232 and AtDm6_2033 and AtDm6_2376. mrcAB;ftsW;murJ
- two linked disacharide pentapeptide murein units (uncrosslinked, middle of chain) [periplasm] + Undecaprenyl-diphospho-N-acetylmuramoyl-(N-acetylglucosamine)-L-ala-D-glu-meso-2,6-diaminopimeloyl-D-ala-D-ala [cytoplasm] -> H+ [cytoplasm] + three linked disacharide pentapeptide murein units (uncrosslinked, middle of chain) [periplasm] + Undecaprenyl diphosphate [cytoplasm]. Murein polymerizing transglycosylase 2 (three linked units) (EC 2.4.1.129), encoded by AtDm6_2245 and AtDm6_2232 and AtDm6_2033 and AtDm6_2376. mrcAB;ftsW;murJ
- three linked disacharide pentapeptide murein units (uncrosslinked, middle of chain) -> 2 D-Alanine + three disacharide linked murein units (pentapeptide crosslinked tetrapeptide (A2pm->D-ala) tetrapeptide corsslinked tetrapeptide (A2pm->D-ala)) (middle of chain) in the periplasm. Murein crosslinking transpeptidase 1A:(A2pm->D-ala) (periplasm), encoded by AtDm6_2245 and AtDm6_2028 and AtDm6_2231.
- H2O + three disacharide linked murein units (pentapeptide crosslinked tetrapeptide (A2pm->D-ala) tetrapeptide corsslinked tetrapeptide (A2pm->D-ala)) (middle of chain) -> D-Alanine + three disacharide linked murein units (tetrapeptide crosslinked tetrapeptide (A2pm->D-ala) & tetrapeptide corsslinked tetrapeptide (A2pm->D-ala)) (middle of chain) in the periplasm. Murein D,D-carboxypeptidase (murein5px4px4p) (periplasm) (EC 3.4.16.4), encoded by AtDm6_3491 or AtDm6_2945.
- H2O + two linked disacharide pentapeptide murein units (uncrosslinked, middle of chain) -> D-Alanine + two linked disacharide pentapeptide and tetrapeptide murein units (uncrosslinked, middle of chain) in the periplasm. Murein D,D-carboxypeptidase (murein5p5p) (periplasm) (EC 3.4.16.4), encoded by AtDm6_3491 or AtDm6_2945.
- H2O + two linked disacharide pentapeptide and tetrapeptide murein units (uncrosslinked, middle of chain) -> D-Alanine + two linked disacharide tetrapeptide murein units (uncrosslinked, middle of chain) in the periplasm. Murein D,D-carboxypeptidase (murein5p4p) (periplasm) (EC 3.4.16.4), encoded by AtDm6_3491 or AtDm6_2945.
- two linked disacharide pentapeptide murein units (uncrosslinked, middle of chain) -> D-Alanine + two disacharide linked murein units, pentapeptide crosslinked tetrapeptide (A2pm->D-ala) (middle of chain) in the periplasm. Murein crosslinking transpeptidase 1A:(A2pm->D-ala) (periplasm), encoded by AtDm6_2245 and AtDm6_2028 and AtDm6_2231.
- H2O + two disacharide linked murein units, pentapeptide crosslinked tetrapeptide (A2pm->D-ala) (middle of chain) -> D-Alanine + two disacharide linked murein units, tetrapeptide corsslinked tetrapeptide (A2pm->D-ala) (middle of chain) in the periplasm. Murein D,D-carboxypeptidase (murein5px4p) (periplasm) (EC 3.4.16.4), encoded by AtDm6_3491 or AtDm6_2945.
- two linked disacharide pentapeptide murein units (uncrosslinked, middle of chain) -> D-Alanyl-D-alanine + two disacharide linked murein units, pentapeptide corsslinked tripeptide (A2pm->A2pm) (middle of chain) in the periplasm. Murein crosslinking transpeptidase 1B:(A2pm->A2pm) (periplasm) (EC 2.4.1.129), encoded by AtDm6_2245.
- H2O + two linked disacharide pentapeptide and tripeptide murein units (uncrosslinked, middle of chain) -> D-Alanine + two linked disacharide tetrapeptide and tripeptide murein units (uncrosslinked, middle of chain) in the periplasm. Murein D,D-carboxypeptidase (murein5p3p) (periplasm) (EC 3.4.16.4), encoded by AtDm6_3491 or AtDm6_2945.

Genes: AtDm6_2245, AtDm6_2232, AtDm6_2033, AtDm6_2376, AtDm6_3491, AtDm6_2945, AtDm6_2028, AtDm6_2231